ModelSEED biochemistry: EC 2.3.1 (part 2 of 11)

1278 reactions.

rxn23553 | 3-oxo-arachidoyl-CoA synthase | H+ + Malonyl-CoA + strcoa <=> CoA + CO2 + 3-oxo-arachidoyl-CoA | EC 2.3.1.-; MetaCyc RXN-13294, RXN-13312; Rhea 35319, 35320, 35321, 35322; obsolete duplicate of rxn23551, rxn23552
rxn23554 | 3-oxo-behenoyl-CoA synthase | H+ + Malonyl-CoA + Icosanoyl-CoA <=> CoA + CO2 + 3-oxo-behenoyl-CoA | EC 2.3.1.-, 2.3.1.199; MetaCyc RXN-13295; Rhea 35327, 35328, 35329, 35330
rxn23555 | 3-oxo-behenoyl-CoA synthase | H+ + Malonyl-CoA + Icosanoyl-CoA <=> CoA + CO2 + 3-oxo-behenoyl-CoA | EC 2.3.1.-, 2.3.1.199; MetaCyc RXN-13295; Rhea 35327, 35328, 35329, 35330; obsolete duplicate of rxn23554, rxn23556
rxn23556 | 3-oxo-behenoyl-CoA synthase | H+ + Malonyl-CoA + Icosanoyl-CoA <=> CoA + CO2 + 3-oxo-behenoyl-CoA | EC 2.3.1.-, 2.3.1.199; MetaCyc RXN-13295; Rhea 35327, 35328, 35329, 35330; obsolete duplicate of rxn23554, rxn23555
rxn23557 | 3-oxo-cerotoyl-CoA synthase | H+ + Malonyl-CoA + Lignoceroyl-CoA <=> CoA + CO2 + 3-oxo-cerotoyl-CoA | EC 2.3.1.-; MetaCyc RXN-13296; Rhea 36515, 36516, 36517, 36518
rxn23558 | 3-oxo-cerotoyl-CoA synthase | H+ + Malonyl-CoA + Lignoceroyl-CoA <=> CoA + CO2 + 3-oxo-cerotoyl-CoA | EC 2.3.1.-; MetaCyc RXN-13296; Rhea 36515, 36516, 36517, 36518; obsolete duplicate of rxn23557
rxn23559 | 3-oxo-lignoceronyl-CoA synthase | H+ + Malonyl-CoA + Behenoyl-CoA <=> CoA + CO2 + 3-oxo-lignoceroyl-CoA | EC 2.3.1.-; MetaCyc RXN-13297; Rhea 36507, 36508, 36509, 36510
rxn23560 | 3-oxo-lignoceronyl-CoA synthase | H+ + Malonyl-CoA + Behenoyl-CoA <=> CoA + CO2 + 3-oxo-lignoceroyl-CoA | EC 2.3.1.-; MetaCyc RXN-13297; Rhea 36507, 36508, 36509, 36510; obsolete duplicate of rxn23559
rxn23579 | 3-oxo-(11Z)-icos-11-enoyl-CoA synthase | H+ + Malonyl-CoA + cis-octadec-9-enoyl-coa <=> CoA + CO2 + 3-oxo-(11Z)-eicos-11-enoyl-CoA | EC 2.3.1.-; MetaCyc RXN-13322
rxn23580 | 3-oxo-(11Z)-icos-11-enoyl-CoA synthase | H+ + Malonyl-CoA + cis-octadec-9-enoyl-coa <=> CoA + CO2 + 3-oxo-(11Z)-eicos-11-enoyl-CoA | EC 2.3.1.-; MetaCyc RXN-13322; obsolete duplicate of rxn23579
rxn23761 | RXN-2006.x | CoA + Benzoyl acetyl-CoA <=> Acetyl-CoA + Benzoyl-CoA | EC 2.3.1.-, 2.3.1.16; dG'0 -7.4 +/- 0.4 kcal/mol (eQuilibrator); KEGG R05506; MetaCyc RXN-2006; obsolete duplicate of rxn03796, rxn32718, rxn33361, rxn33363
rxn24204 | RXN-683.c | Acetyl-CoA + N4-hydroxy-1-aminopropane <=> CoA + N4-acetyl-N4-hydroxy-1-aminopropane | EC 2.3.1.M54; MetaCyc RXN-683
rxn24284 | RXN-7342.c | Acetyl-CoA + 5 H+ + 6 Malonyl-CoA => H2O + 7 CoA + 7 CO2 + 2-acetonyl-7-hydroxy-5-methylchromone | EC 2.3.1.-; MetaCyc RXN-7342
rxn24315 | RXN-7575.c | H+ + 2 Malonyl-CoA + 4-Coumaroyl-CoA => 3 CoA + 2 CO2 + Bis-noryangonin | EC 2.3.1.-; MetaCyc RXN-7575
rxn24316 | RXN-7577.c | H2O + 2 H+ + 3 Malonyl-CoA + 4-Coumaroyl-CoA <=> 4 CoA + 3 CO2 + p-coumaroyltriacetate | EC 2.3.1.-; MetaCyc RXN-7577
rxn24385 | very-long-chain 3-ketoacyl-CoA synthase | Malonyl-CoA + Very-long-Chain-234-Saturated-acyl-CoAs <=> CoA + CO2 + Very-Long-Chain-oxoacyl-CoAs | EC 2.3.1.-; MetaCyc RXN-7697; not balanced as written (MI:C:-2/H:-3|CI:1)
rxn24386 | very-long-chain 3-ketoacyl-CoA synthase | Malonyl-CoA + Very-long-Chain-234-Saturated-acyl-CoAs <=> CoA + CO2 + Very-Long-Chain-oxoacyl-CoAs | EC 2.3.1.-; MetaCyc RXN-7697; not balanced as written (MI:C:-2/H:-3|CI:1); obsolete duplicate of rxn24385
rxn24441 | RXN-7792.c | Sphinganine + Fatty-Acyl-CoA <=> CoA + H+ + Plant-Ceramides-I | EC 2.3.1.-; MetaCyc RXN-7792
rxn24442 | RXN-7792.v | Sphinganine + Fatty-Acyl-CoA <=> CoA + H+ + Plant-Ceramides-I | EC 2.3.1.-; MetaCyc RXN-7792; obsolete duplicate of rxn24441
rxn24463 | RXN-7822.c | 3 H+ + 3 Malonyl-CoA + 4-Coumaroyl-CoA => 4 CoA + 3 CO2 + p-Coumaroyltriacetic acid lactone | EC 2.3.1.-; MetaCyc RXN-7822
rxn24464 | RXN-7825.c | 2 H+ + 2 Malonyl-CoA + Isovaleryl-CoA <=> 3 CoA + 2 CO2 + 6-isobutyl-4-hydroxy-2-pyrone | EC 2.3.1.-; MetaCyc RXN-7825
rxn24465 | RXN-7826.c | 3 H+ + 3 Malonyl-CoA + Isovaleryl-CoA <=> 4 CoA + 3 CO2 + 6-(4-methyl-2-oxopentyl)-4-hydroxy-2-pyrone | EC 2.3.1.-; MetaCyc RXN-7826
rxn24477 | RXN-7852.c | 2 H+ + 3 Malonyl-CoA + Hexanoyl-CoA => 4 CoA + 3 CO2 + 2,4-dihydroxy-6-pentylbenzoic acid | EC 2.3.1.-; MetaCyc RXN-7852
rxn24551 | RXN-7997.c | Caffeoyl-CoA + Pelargonidin 3-glucoside <=> CoA + pelargonidin 3-O-beta-D-caffeoylglucoside | EC 2.3.1.-; MetaCyc RXN-7997
rxn24552 | RXN-7998.c | 4-Coumaroyl-CoA + Pelargonidin 3-glucoside <=> CoA + H+ + pelargonidin 3-O-beta-D-p-coumaroylglucoside | EC 2.3.1.-; MetaCyc RXN-7998
rxn24647 | RXN-8138.c | Caffeoyl-CoA + pelargonidin-3,5-diglucoside <=> CoA + Bisdemalonylsalvianin | EC 2.3.1.-; MetaCyc RXN-8138
rxn24662 | RXN-8170.c | 4-Coumaroyl-CoA + cyanidin-3,5-diglucoside <=> CoA + Shisonin | EC 2.3.1.-; dG'0 -1.3 +/- 0.6 kcal/mol (eQuilibrator); MetaCyc RXN-8170
rxn24686 | RXN-8204.c | 4-Coumaroyl-CoA + Cyanidin 3-O-glucoside <=> CoA + H+ + cyanidin 3-(p-coumaroyl)-glucoside | EC 2.3.1.-; MetaCyc RXN-8204
rxn24709 | RXN-8232.c | Caffeoyl-CoA + Delphinidin 3,5,3'-triglucoside <=> CoA + delphinidin 3-O-glucosyl-5-O-caffeoylglucoside-3'-O-glucoside | EC 2.3.1.-; dG'0 -2.5 +/- 0.6 kcal/mol (eQuilibrator); MetaCyc RXN-8232
rxn24713 | RXN-8235.c | Caffeoyl-CoA + delphinidin 3-O-glucosyl-5-O-caffeoylglucoside-3'-O-glucoside <=> CoA + Gentiodelphin | EC 2.3.1.-; dG'0 -2.5 +/- 0.6 kcal/mol (eQuilibrator); MetaCyc RXN-8235
rxn24941 | RXN-8458.c | H2O + H+ + Malonyl-CoA + 4-Coumaroyl-CoA => 2 CoA + 2 CO2 + p-Hydroxybenzalacetone | EC 2.3.1.-, 2.3.1.212; KEGG R10234; MetaCyc RXN-8458; also called 4-coumaroyl-CoA:malonyl-CoA 4-coumaryltransferase (4-hydroxybenzalacetone-forming)
rxn24960 | RXN-8492.c | Amaranthin + 1-O-coumaroyl-beta-D-glucose <=> beta-D-Glucose + 4-coumaroylamaranthin | EC 2.3.1.-; dG'0 -0.0 +/- 0.0 kcal/mol (eQuilibrator); MetaCyc RXN-8492
rxn25096 | RXN-8711.c | 4-Coumaroyl-CoA + Serotonin <=> CoA + H+ + p-coumaric acid serotonin amide | EC 2.3.1.M35; dG'0 -6.6 +/- 0.5 kcal/mol (eQuilibrator); MetaCyc RXN-8711
rxn25101 | RXN-8716.c | beta-Glucogallin + 1-O,6-O-Digalloyl-beta-D-glucose <=> beta-D-Glucose + 1-O,2-O,6-O-Trigalloyl-beta-D-glucose | EC 2.3.1.-; dG'0 -0.0 +/- 0.0 kcal/mol (eQuilibrator); MetaCyc RXN-8716
rxn25102 | RXN-8717.c | beta-Glucogallin + 1-O,2-O,6-O-Trigalloyl-beta-D-glucose <=> beta-D-Glucose + 1,2,3,6-Tetrakis-O-galloyl-beta-D-glucose | EC 2.3.1.-; dG'0 -0.0 +/- 0.0 kcal/mol (eQuilibrator); MetaCyc RXN-8717
rxn25103 | RXN-8718.c | 2 1-O,6-O-Digalloyl-beta-D-glucose <=> 1-O,2-O,6-O-Trigalloyl-beta-D-glucose + 6-O-galloylglucose | EC 2.3.1.-; dG'0 -0.0 +/- 0.0 kcal/mol (eQuilibrator); MetaCyc RXN-8718
rxn25106 | RXN-8721.c | beta-Glucogallin + Pentagalloyl-beta-D-glucose <=> beta-D-Glucose + 4-O-digalloyl-1,2,3,6-tetra-O-beta-D-galloylglucose | EC 2.3.1.-; dG'0 4.5 +/- 0.6 kcal/mol (eQuilibrator); MetaCyc RXN-8721
rxn25107 | RXN-8722.c | beta-Glucogallin + Pentagalloyl-beta-D-glucose <=> beta-D-Glucose + 3-O-digalloyl-1,2,4,6-tetra-O-beta-D-galloylglucose | EC 2.3.1.-; dG'0 4.5 +/- 0.6 kcal/mol (eQuilibrator); MetaCyc RXN-8722
rxn25108 | RXN-8723.c | beta-Glucogallin + Pentagalloyl-beta-D-glucose <=> beta-D-Glucose + 2-O-digalloyl-1,3,4,6-tetra-O-beta-D-galloylglucose | EC 2.3.1.-; dG'0 4.5 +/- 0.6 kcal/mol (eQuilibrator); MetaCyc RXN-8723
rxn25109 | RXN-8724.c | beta-Glucogallin + 2-O-digalloyl-1,3,4,6-tetra-O-beta-D-galloylglucose <=> beta-D-Glucose + 2,3-O-digalloyl-1,4,6-tri-O-beta-D-galloylglucose | EC 2.3.1.-; dG'0 4.6 +/- 0.6 kcal/mol (eQuilibrator); MetaCyc RXN-8724
rxn25110 | RXN-8725.c | beta-Glucogallin + 2-O-digalloyl-1,3,4,6-tetra-O-beta-D-galloylglucose <=> beta-D-Glucose + 2,4-O-digalloyl-1,3,6-tri-O-beta-D-galloylglucose | EC 2.3.1.-; dG'0 4.6 +/- 0.6 kcal/mol (eQuilibrator); MetaCyc RXN-8725
rxn25111 | RXN-8726.c | beta-Glucogallin + 3-O-digalloyl-1,2,4,6-tetra-O-beta-D-galloylglucose <=> beta-D-Glucose + 3-O-trigalloyl-1,2,4,6-tetra-O-beta-D-galloylglucose | EC 2.3.1.-; dG'0 4.7 +/- 0.6 kcal/mol (eQuilibrator); MetaCyc RXN-8726
rxn25112 | RXN-8727.c | beta-Glucogallin + 4-O-digalloyl-1,2,3,6-tetra-O-beta-D-galloylglucose <=> beta-D-Glucose + 2,4-O-digalloyl-1,3,6-tri-O-beta-D-galloylglucose | EC 2.3.1.-; dG'0 4.6 +/- 0.6 kcal/mol (eQuilibrator); MetaCyc RXN-8727
rxn25197 | RXN-8857.c | Baccatin III + (3R)-3-amino-3-phenylpropanoyl-CoA <=> CoA + N-debenzoyl-(3'-RS)-2'-deoxytaxol | EC 2.3.1.-; dG'0 -1.2 +/- 0.6 kcal/mol (eQuilibrator); MetaCyc RXN-8857
rxn25683 | RXN-9590.c | Phosphate + Acyl-[acyl-carrier protein] <=> ACP + Acyl-Phosphates | EC 2.3.1.cq; MetaCyc RXN-9590; not balanced as written (MI:C:9/H:17/N:2/O:7/P:1|CI:-2)
rxn25684 | acyl phosphate:glycerol-3-phosphate acyltransferase | Glycerol-3-phosphate + Acyl-Phosphates <=> Phosphate + ACYL-SN-GLYCEROL-3P | EC 2.3.1.-; MetaCyc RXN-9591
rxn25685 | acyl phosphate:glycerol-3-phosphate acyltransferase | Glycerol-3-phosphate + Acyl-Phosphates <=> Phosphate + ACYL-SN-GLYCEROL-3P | EC 2.3.1.-; MetaCyc RXN-9591; obsolete duplicate of rxn25684
rxn25705 | RXN-9618.c | 3 H+ + 3 Malonyl-CoA + 16:3-delta9,12,15-CoA => 4 CoA + 4 CO2 + 5-pentadecatrienyl resorcinol | EC 2.3.1.-; MetaCyc RXN-9618
rxn25735 | 3-oxo-myristoyl-[acyl-carrier protein] synthase | H+ + Malonyl-CoA + Lauroyl-CoA <=> CoA + CO2 + 3-Oxotetradecanoyl-CoA | EC 2.3.1.-; MetaCyc RXN-9646; Rhea 60140, 60141, 60142, 60143; also called 3-oxo-myristoyl-CoA synthase
rxn25736 | 3-oxo-palmitoyl-[acyl-carrier protein] synthase | H+ + Malonyl-CoA + Myristoyl-CoA <=> CoA + CO2 + 3-Oxopalmitoyl-CoA | EC 2.3.1.-; MetaCyc RXN-9647; Rhea 39167, 39168, 39169, 39170; also called 3-oxo-palmitoyl-CoA synthase
rxn25791 | [Acyl-carrier protein] S-malonyltransferase | Malonyl-CoA + Malonate-Decarboxylases-Thiol-Form <=> CoA + Malonate-Decarboxylases-Malonyl-Form | EC 2.3.1.-; MetaCyc RXN-9728; not balanced as written (CPDFORMERROR)
rxn26488 | RXN1-42.c | CoA => 3-Hydroxybutanoyl-CoA | EC 2.3.1.-; MetaCyc RXN1-42; not balanced as written (MI:C:-4/H:-6/O:-2)
rxn26489 | RXN1A0-6297.c | 8 H+ + 8 Malonyl-CoA + Polyketide-ACP-Proteins <=> 8 CoA + 8 CO2 + Hepta-oxo-hexadecanoyl-ACPs | EC 2.3.1.-; MetaCyc RXN1A0-6297
rxn26490 | RXN1A0-6302.c | Hepta-oxo-hexadecanoyl-ACPs <=> H+ + Actinorhodin-Intermediate-1 | EC 2.3.1.-; MetaCyc RXN1A0-6302
rxn26542 | trehalose-cis-methoxy-mono-mycolate O-mycolyltransferase | 2 trehalose-cis-methoxy-mono-mycolate <=> TRHL + trehalose-cis-methoxy-di-mycolate | EC 2.3.1.-; dG'0 -0.7 +/- 0.7 kcal/mol (eQuilibrator); MetaCyc RXN1G-1149
rxn26543 | trehalose-cis-methoxy-mono-mycolate O-mycolyltransferase | 2 trehalose-cis-methoxy-mono-mycolate <=> TRHL + trehalose-cis-methoxy-di-mycolate | EC 2.3.1.-; dG'0 -0.7 +/- 0.7 kcal/mol (eQuilibrator); MetaCyc RXN1G-1149; obsolete duplicate of rxn26542
rxn26544 | trehalose-trans-methoxy-mono-mycolate O-mycolyltransferase | 2 trehalose-trans-methoxy-mono-mycolate <=> TRHL + trehalose-trans-methoxy-di-mycolate | EC 2.3.1.-; dG'0 -0.7 +/- 0.7 kcal/mol (eQuilibrator); MetaCyc RXN1G-1150
rxn26545 | trehalose-trans-methoxy-mono-mycolate O-mycolyltransferase | 2 trehalose-trans-methoxy-mono-mycolate <=> TRHL + trehalose-trans-methoxy-di-mycolate | EC 2.3.1.-; dG'0 -0.7 +/- 0.7 kcal/mol (eQuilibrator); MetaCyc RXN1G-1150; obsolete duplicate of rxn26544
rxn26546 | trehalose-cis-keto-mono-mycolate O-mycolyltransferase | 2 trehalose-cis-keto-mono-mycolate <=> TRHL + trehalose-cis-keto-di-mycolate | EC 2.3.1.-; dG'0 -0.7 +/- 0.7 kcal/mol (eQuilibrator); MetaCyc RXN1G-1151
rxn26547 | trehalose-cis-keto-mono-mycolate O-mycolyltransferase | 2 trehalose-cis-keto-mono-mycolate <=> TRHL + trehalose-cis-keto-di-mycolate | EC 2.3.1.-; dG'0 -0.7 +/- 0.7 kcal/mol (eQuilibrator); MetaCyc RXN1G-1151; obsolete duplicate of rxn26546
rxn26548 | trehalose-trans-keto-mono-mycolate O-mycolyltransferase | 2 trehalose-trans-keto-mono-mycolate <=> TRHL + trehalose-trans-keto-di-mycolate | EC 2.3.1.-; dG'0 -0.7 +/- 0.7 kcal/mol (eQuilibrator); MetaCyc RXN1G-1152
rxn26549 | trehalose-trans-keto-mono-mycolate O-mycolyltransferase | 2 trehalose-trans-keto-mono-mycolate <=> TRHL + trehalose-trans-keto-di-mycolate | EC 2.3.1.-; dG'0 -0.7 +/- 0.7 kcal/mol (eQuilibrator); MetaCyc RXN1G-1152; obsolete duplicate of rxn26548
rxn26572 | trehalose-mono-mycolate O-mycolyltransferase | Mycobacterial-Arabinogalactans + CPD1G-1344 <=> TRHL + MAPc | EC 2.3.1.-; MetaCyc RXN1G-1633
rxn26573 | trehalose-cis-methoxy-mono-mycolate O-mycolyltransferase | trehalose-cis-methoxy-mono-mycolate + Mycobacterial-Arabinogalactans <=> TRHL + arabinogalactan-cis-methoxy-mycolate | EC 2.3.1.-; MetaCyc RXN1G-1634
rxn26574 | trehalose-trans-methoxy-mono-mycolate O-mycolyltransferase | trehalose-trans-methoxy-mono-mycolate + Mycobacterial-Arabinogalactans <=> TRHL + arabinogalactan-trans-methoxy-mycolate | EC 2.3.1.-; MetaCyc RXN1G-1635
rxn26575 | trehalose-cis-keto-mono-mycolate O-mycolyltransferase | trehalose-cis-keto-mono-mycolate + Mycobacterial-Arabinogalactans <=> TRHL + arabinogalactan-cis-keto-mycolate | EC 2.3.1.-; MetaCyc RXN1G-1636
rxn26576 | trehalose-trans-keto-mono-mycolate O-mycolyltransferase | trehalose-trans-keto-mono-mycolate + Mycobacterial-Arabinogalactans <=> TRHL + arabinogalactan-trans-keto-mycolate | EC 2.3.1.-; MetaCyc RXN1G-1637
rxn26623 | 3-hydroxyarchidoyl-[acp] dehydrase | R-3-hydroxyarachidoyl-ACPs <=> H2O + a trans-eicos-2-enoyl-[acp] | EC 2.3.1.-; MetaCyc RXN1G-320
rxn26630 | 3-oxo-arachidoyl-[acp] reductase | NADPH + H+ + 3-oxo-arachidoyl-ACPs <=> NADP + R-3-hydroxyarachidoyl-ACPs | EC 2.3.1.-; MetaCyc RXN1G-349
rxn26639 | 3-oxo-arachidoyl-[acp] synthase | Malonyl-CoA + Stearoyl-[acyl-carrier protein] <=> CoA + CO2 + 3-oxo-arachidoyl-ACPs | EC 2.3.1.-; MetaCyc RXN1G-368; not balanced as written (MI:C:3/H:6/N:1/O:1/R:1|CI:3)
rxn26644 | trans-eicos-2-enoyl-[acyl-carrier protein] reductase (NADPH, B-specific) | NADH + H+ + a trans-eicos-2-enoyl-[acp] <=> NAD + Arachidoyl-ACPs | EC 2.3.1.-; MetaCyc RXN1G-395
rxn26658 | 3-oxo-behenoyl-[acp] synthase | H+ + Malonyl-CoA + Arachidoyl-ACPs <=> CoA + CO2 + 3-oxo-behenoyl-ACPs | EC 2.3.1.-; MetaCyc RXN1G-445
rxn26669 | trans-docos-2-enoyl-[acyl-carrier protein] reductase (NADPH, B-specific) | NADH + H+ + a trans-docos-2-enoyl-[acp] <=> NAD + Behenoyl-ACPs | EC 2.3.1.-; MetaCyc RXN1G-488
rxn26670 | 3-oxo-lignoceroyl-[acyl-carrier protein] synthase | H+ + Malonyl-CoA + Behenoyl-ACPs <=> CoA + CO2 + 3-oxo-lignoceroyl-ACPs | EC 2.3.1.-; MetaCyc RXN1G-499
rxn26671 | 3-oxo-lignoceroyl-[acyl-carrier protein] reductase | NADPH + H+ + 3-oxo-lignoceroyl-ACPs <=> NADP + R-3-hydroxylignoceroyl-ACPs | EC 2.3.1.-; MetaCyc RXN1G-508
rxn26673 | 3-hydroxylignoceroyl-[acyl-carrier protein] dehydratase | R-3-hydroxylignoceroyl-ACPs <=> H2O + a trans-tetracos-2-enoyl-[acp] | EC 2.3.1.-; MetaCyc RXN1G-517
rxn26674 | trans-tetracos-2-enoyl-[acyl-carrier protein] reductase (NADPH, B-specific) | NADH + H+ + a trans-tetracos-2-enoyl-[acp] <=> NAD + Lignoceroyl-ACPs | EC 2.3.1.-; MetaCyc RXN1G-526; also called trans-tetracos-2-enoyl-[acyl-carrier protein] reductase
rxn26676 | cerotoyl-[acyl-carrier protein] reductase | CoA + Cerotoyl-ACPs <=> ACP + cerotoyl-CoA | EC 2.3.1.-; MetaCyc RXN1G-536; not balanced as written (MI:C:-3/H:-4/N:-1/O:-1/R:-1|CI:-2)
rxn26679 | arachidoyl-[acyl-carrier protein] reductase | CoA + Arachidoyl-ACPs <=> Icosanoyl-CoA + ACP | EC 2.3.1.-; MetaCyc RXN1G-574; not balanced as written (MI:C:-3/H:-4/N:-1/O:-1/R:-1|CI:-2)
rxn27282 | TDPFUCACTRANS-RXN.p | Acetyl-CoA + dTDP-4-amino-4,6-dideoxy-D-galactose <=> CoA + H+ + dTDP-4-acetamido-4,6-dideoxy-D-galactose | EC 2.3.1.-, 2.3.1.210; dG'0 -4.7 +/- 0.6 kcal/mol (eQuilibrator); KEGG R10142; MetaCyc TDPFUCACTRANS-RXN; BiGG TDPADGAT; Rhea 34443, 34444, 34445, 34446; also called acetyl-CoA:dTDP-4-amino-4,6-dideoxy-alpha-D-galactose N-acetyltransferase; dTDP-4-amino-4,6-dideoxy-D-glucose acetyltransferase; obsolete duplicate of rxn11409
rxn27959 | formate C-acetyltransferase | CoA + 2-Oxobutyrate <=> Formate + Propionyl-CoA | EC 2.3.1.-, 2.3.1.54; KEGG R06987; MetaCyc KETOBUTFORMLY-RXN; BiGG OBTFL; Rhea 28054, 28055, 28056, 28057; also called 2-Oxobutanoate formate lyase; 2-ketobutyrate formate-lyase; acetyl-CoA:formate C-acetyltransferase; formate acetyltransferase; obsolete duplicate of rxn04794, rxn35425
rxn27984 | MALONYL-ACPDECARBOX-RXN.d | Malonyl-acyl-carrierprotein- <=> CO2 + Acetyl-ACP | EC 2.3.1.-, 2.3.1.41, 4.1.1.-, 4.1.1.87; KEGG R09482; MetaCyc MALONYL-ACPDECARBOX-RXN; BiGG MACPD; Rhea 24460, 24461, 24462, 24463; also called Malonyl-ACP decarboxylase; malonyl-[acyl-carrier-protein] carboxy-lyase; obsolete duplicate of rxn08861
rxn28106 | PTAALT-RXN.d | Phosphate + Propionyl-CoA <=> CoA + Propionyl phosphate | EC 2.3.1.-, 2.3.1.222, 2.3.1.8; KEGG R00921; MetaCyc PTAALT-RXN; BiGG PTA2, PTA2r, PTAr_ppa; Rhea 28046, 28047, 28048, 28049; also called Phosphate acetyltransferase; propanoyl-CoA:phosphate propanoyltransferase; obsolete duplicate of rxn00670, rxn28107
rxn28107 | PTAALT-RXN.m | Phosphate + Propionyl-CoA <=> CoA + Propionyl phosphate | EC 2.3.1.-, 2.3.1.222, 2.3.1.8; KEGG R00921; MetaCyc PTAALT-RXN; BiGG PTA2, PTA2r, PTAr_ppa; Rhea 28046, 28047, 28048, 28049; also called Phosphate acetyltransferase; propanoyl-CoA:phosphate propanoyltransferase; obsolete duplicate of rxn00670, rxn28106
rxn28354 | RXN-7697.d | Malonyl-CoA + Fatty-Acyl-CoA <=> CoA + CO2 + 3-KETOACYL-COA | EC 2.3.1.-; not balanced as written (MI:C:1/H:3|CI:1)
rxn28501 | RXN-9812.c | CoA + 8 H+ + 3-keto-indole-3-butyryl-CoA <=> Acetyl-CoA + IAA-CoA | EC 2.3.1.-; not balanced as written (CI:-8)
rxn28675 | RXN0-5231.c | Acetyl-CoA + EG10873-MONOMER <=> CoA + MONOMER0-2811 | EC 2.3.1.-; not balanced as written (CPDFORMERROR)
rxn28837 | malonyltransferase | H2O + ATP + Malonyl-CoA + 3-glc, 28-glc medicagenic acid <=> CoA + PPi + AMP + 3-glc, 28-glc-malonyl medicagenic acid | EC 2.3.1.-
rxn30096 | 3-oxoacyl-[acyl-carrier-protein] synthase homolog | H+ + hexadecanoyl-acp + Malonyl-acyl-carrierprotein- <=> CO2 + ACP + 3-Oxostearoyl-[acp] | EC 2.3.1.-, 2.3.1.179, 2.3.1.41; KEGG R07762; BiGG CEM1_8, FAS2_8_1; Rhea 41916, 41917, 41918, 41919; also called 3-oxoacyl-[acyl-carrier-protein] synthase; 3oxoacyl-acp synthase (c18:0); not balanced as written (CI:-1); obsolete duplicate of rxn07576
rxn31316 | poly(R)-hydroxyalkanoic acid synthase, class I;Acyltransferases | (R)-3-Hydroxybutanoyl-CoA <=> CoA + Poly-beta-hydroxybutyrate | EC 2.3.1.-; KEGG R04254; not balanced as written (MI:R:2); obsolete duplicate of rxn15455, rxn31317, rxn31318
rxn31317 | poly(R)-hydroxyalkanoic acid synthase, class I;Acyltransferases | (R)-3-Hydroxybutanoyl-CoA <=> CoA + Poly-beta-hydroxybutyrate | EC 2.3.1.-; KEGG R04254; not balanced as written (MI:R:2); obsolete duplicate of rxn15455, rxn31316, rxn31318
rxn31318 | poly(R)-hydroxyalkanoic acid synthase, class I;Acyltransferases | (R)-3-Hydroxybutanoyl-CoA <=> CoA + Poly-beta-hydroxybutyrate | EC 2.3.1.-; KEGG R04254; not balanced as written (MI:R:2); obsolete duplicate of rxn15455, rxn31316, rxn31317
rxn32361 | - | CoA + Naphthyl-2-oxomethyl-succinyl-CoA <=> Succinyl-CoA + 2-Naphthoyl-CoA | EC 2.3.1.-; dG'0 -6.7 +/- 0.7 kcal/mol (eQuilibrator); KEGG R06908; obsolete duplicate of rxn04717
rxn32718 | RXN-2006 | CoA + Benzoyl acetyl-CoA <=> Acetyl-CoA + Benzoyl-CoA | EC 2.3.1.-, 2.3.1.16; dG'0 -7.4 +/- 0.4 kcal/mol (eQuilibrator); KEGG R05506; MetaCyc RXN-2006; obsolete duplicate of rxn03796, rxn23761, rxn33361, rxn33363
rxn33361 | - | CoA + Benzoyl acetyl-CoA <=> Acetyl-CoA + Benzoyl-CoA | EC 2.3.1.-, 2.3.1.16; dG'0 -7.4 +/- 0.4 kcal/mol (eQuilibrator); KEGG R05506; MetaCyc RXN-2006; obsolete duplicate of rxn03796, rxn23761, rxn32718, rxn33363
rxn33363 | RXN-2006.m | CoA + Benzoyl acetyl-CoA <=> Acetyl-CoA + Benzoyl-CoA | EC 2.3.1.-, 2.3.1.16; dG'0 -7.4 +/- 0.4 kcal/mol (eQuilibrator); KEGG R05506; MetaCyc RXN-2006; obsolete duplicate of rxn03796, rxn23761, rxn32718, rxn33361
rxn33905 | (18:0) Elongase | ATP + 2 NADPH + Acetyl-CoA + 3 H+ + H2CO3 => H2O + 2 NADP + ADP + Phosphate + CoA + CO2 | EC 2.3.1.-; not balanced as written (MI:C:-2/H:-5|CI:-1)
rxn33906 | (18:0) Elongase | ATP + 2 NADPH + Acetyl-CoA + 3 H+ + H2CO3 => H2O + 2 NADP + ADP + Phosphate + CoA + CO2 | EC 2.3.1.-; not balanced as written (MI:C:-2/H:-5|CI:-1); obsolete duplicate of rxn33905
rxn35425 | propanoyl-CoA:formate C-propanoyltransferase, chloroplast | CoA + 2-Oxobutyrate <=> Formate + Propionyl-CoA | EC 2.3.1.-, 2.3.1.54; KEGG R06987; MetaCyc KETOBUTFORMLY-RXN; BiGG OBTFL; Rhea 28054, 28055, 28056, 28057; also called 2-Oxobutanoate formate lyase; 2-ketobutyrate formate-lyase; acetyl-CoA:formate C-acetyltransferase; formate C-acetyltransferase; obsolete duplicate of rxn04794, rxn27959
rxn38428 | RXN-7697.e | Malonyl-CoA + Long-Chain-234-Saturated-acyl-CoAs <=> CoA + CO2 + Long-Chain-oxoacyl-CoAs | EC 2.3.1.-; not balanced as written (CPDFORMERROR)
rxn40574 | unnamed reaction | 4 CPD-18565 <=> CPD-18567 + 3 CPD-18702 | EC 2.3.1.M11; MetaCyc RXN-17178
rxn40740 | unnamed reaction | (3R,4S,9R,11R)-27-(4-hydroxyphenyl)-3-methoxy-4-methylheptacosane-9,11-diol + 2 C30-mycocerosyl-MAS <=> 2 ACP + C95-dimycocerosyl phenolphthiocerol | EC 2.3.1.cx; MetaCyc RXN-17248; not balanced as written (MI:C:-6/H:-8/N:-2/O:-2/R:-2|CI:-4)
rxn40750 | cis,cis-delta19,37-3-oxo-C56:2-[acyl-carrier protein] synthase | Malonyl-acyl-carrierprotein- + a cis,cis-delta17,35-C54:2-[acp] <=> CO2 + ACP + a cis,cis-delta19,37-3-oxo-C56:2-[acp] | EC 2.3.1.cv; MetaCyc RXN1G-374
rxn40861 | unnamed reaction | Glycerol-3-phosphate + Acyl-Phosphates <=> Phosphate | EC 2.3.1.cr; MetaCyc RXN-9591; not balanced as written (MI:C:-4/H:-6/O:-7/P:-1/R:-1|CI:2)
rxn41091 | unnamed reaction | Glycerone-phosphate + 3-oxodecanoyl-acp <=> ACP + 2-oxo-3-(phosphooxy)propyl 3-oxodecanoate | EC 2.3.1.ch; MetaCyc RXN1UA-47
rxn41226 | unnamed reaction | 3 2',3'-diacyl-alpha,alpha-trehalose-2-sulfate <=> 2 2'-palmitoyl-2-O-sulfo-alpha,alpha-trehalose + 3,6,6'-tri-hydroxyphthioceranyl-2-palmitoyl(stearoyl)-2'-sulfo-alpha-alpha-trehalose | EC 2.3.1.dc; dG'0 -3.0 +/- 0.4 kcal/mol (eQuilibrator); MetaCyc RXN-17317
rxn41291 | unnamed reaction | Non-D-Ala-Teichoic-Acid + 1-Phosphatidyl-2-O-D-Ala-Glycerol <=> L-1-PHOSPHATIDYL-GLYCEROL + Teichoic-Acids | EC 2.3.1.M32; MetaCyc RXN-18143; not balanced as written (CPDFORMERROR)
rxn41366 | unnamed reaction | 22 NADPH + 32 H+ + 5 Malonyl-CoA + Acyl-CoA <=> 11 H2O + 22 NADP + 10 CoA + 10 CO2 + CPD-18696 | EC 2.3.1.cw; MetaCyc RXN-17308; not balanced as written (MI:C:129/H:183/N:35/O:95/P:15/S:5|CI:-25)
rxn41485 | unnamed reaction | Malonyl-acyl-carrierprotein- + a cis-docos-3-enoyl-[acp] <=> CO2 + ACP + a cis-delta5-3-oxo-C24:1-[acp] | EC 2.3.1.cu; MetaCyc RXN1G-26
rxn41700 | unnamed reaction | Acetyl-CoA + Ciliatine <=> CoA + H+ + (2-acetamidoethyl)phosphonate | EC 2.3.1.dd; dG'0 -5.2 +/- 0.6 kcal/mol (eQuilibrator); MetaCyc RXN-17962; Rhea 58052, 58053, 58054, 58055
rxn42245 | unnamed reaction | 1-O-Sinapoyl-beta-D-glucose + cyanidin 3-O-[6-O-(4-O-beta-D-glucosyl-p-coumaroyl)-2-O-(beta-D-xylosyl)-beta-D-glucosyl]-5-O-(6-O-malonyl-beta-D-glucoside) <=> D-Glucose + cyanidin 3-O-[2-O-(2-O-(sinapoyl)-bata-D-xylopyranosyl) 6-O-(4-O-(beta-D-glucopyranosyl)-p-coumaroyl-bata-D-glucopyranoside] 5-O-[6-O-(malonyl) bata-D-glucopyranoside] | EC 2.3.1.al; dG'0 -0.1 +/- 0.6 kcal/mol (eQuilibrator); MetaCyc RXN-14355; Rhea 35579, 35580, 35581, 35582
rxn42685 | unnamed reaction | H2O + NAD + Tubulin-acetyl-L-lysine <=> Nicotinamide + Protein-L-lysine + O-Acetyl-ADP-ribose | EC 2.3.1.cc; MetaCyc RXN0-7078
rxn42944 | unnamed reaction | L-1-PHOSPHATIDYL-GLYCEROL + D-Ala-DltC <=> ACP + 1-Phosphatidyl-2-O-D-Ala-Glycerol | EC 2.3.1.M31; MetaCyc RXN-18013; not balanced as written (MI:C:-3/H:-4/N:-1/O:-1/R:-1|CI:-2)
rxn43245 | unnamed reaction | H+ + 2 Malonyl-CoA + Caffeoyl-CoA <=> 3 CoA + 2 CO2 + 2-[2-(3,4-dihydroxyphenyl)ethenyl]-6-hydroxy-pyran-4-one | EC 2.3.1.M47; MetaCyc RXN-19128
rxn43263 | unnamed reaction | 5 NADPH + 10 H+ + 3 Malonyl-CoA + 19-4-hydroxyphenyl-nonadecanoyl-PpsAE <=> 2 H2O + 5 NADP + 5 CoA + 5 CO2 + C37-phenolcarboxyphthiodiolenone-PpsAE | EC 2.3.1.cs; MetaCyc RXN-17246; not balanced as written (MI:C:50/H:70/N:14/O:38/P:6/S:2|CI:-10)
rxn43365 | unnamed reaction | Myristoyl-CoA + BCCP-monomers <=> CoA + H+ + N-myristoyl-lysine-in-protein | EC 2.3.1.M50; MetaCyc RXN-19325
rxn43427 | unnamed reaction | Acetyl-CoA + 3 H+ + 3 Malonyl-CoA + 1,4,5,10,13-pentahydroxy-delta2,3-protoilludene => H2O + 4 CoA + 3 CO2 + melledonol | EC 2.3.1.M46; MetaCyc RXN-18833
rxn43554 | unnamed reaction | strcoa + TRHL <=> CoA + 2-stearoyl-trehalose | EC 2.3.1.cz; MetaCyc RXN-17316
rxn43593 | unnamed reaction | 2'-palmitoyl-2-O-sulfo-alpha,alpha-trehalose + C37-hydroxyphthioceranyl-PKS2 <=> ACP + 2',3'-diacyl-alpha,alpha-trehalose-2-sulfate | EC 2.3.1.db; MetaCyc RXN-17319; not balanced as written (MI:C:-3/H:-4/N:-1/O:-1/R:-1|CI:-2)
rxn43677 | unnamed reaction | Acetyl-CoA + (13S,14R)-1,13-dihydroxy-N-methylcanadine <=> CoA + (13S,14R)-13-O-acetyl-1-hydroxy-N-methylcanadine | EC 2.3.1.df; MetaCyc RXN-19905; Rhea 57384, 57385, 57386, 57387
rxn43705 | unnamed reaction | 15 NADPH + 23 H+ + 8 D-methylmalonyl-CoA + Palmitoyl-ACP <=> 7 H2O + 15 NADP + 8 CoA + 8 CO2 + C40-hydroxyphthioceranyl-PKS2 | EC 2.3.1.ct; MetaCyc RXN-17324; not balanced as written (MI:C:3/H:5/N:1/O:1/R:1|CI:2)
rxn43759 | unnamed reaction | Acyl-[acyl-carrier protein] + GlcNAc-tunicaminyl-uracil <=> H+ + ACP + Tunicamycin | EC 2.3.1.M33; MetaCyc RXN-18074; not balanced as written (MI:C:9/H:17/N:2/O:7/P:1|CI:-2)
rxn44792 | unnamed reaction | NADH + 5 NADPH + 12 H+ + 6 Malonyl-CoA <=> 4 H2O + NAD + 5 NADP + 6 CoA + 6 CO2 + (2E,5S,6E,8E,10E)-5-hydroxydodeca-2,6,8,10-tetraenal | EC 2.3.1.ci; MetaCyc RXN-18628; Rhea 56864, 56865, 56866, 56867
rxn45071 | unnamed reaction | Lauroyl-CoA + Hydroxychlorobactene glucoside <=> CoA + hydroxychlorobactene glucoside laurate | EC 2.3.1.M48; dG'0 -1.3 +/- 0.6 kcal/mol (eQuilibrator); MetaCyc RXN-19140
rxn45951 | unnamed reaction | Palmitoyl-CoA + 2-O-sulfo-alpha,alpha-trehalose <=> CoA + 2'-palmitoyl-2-O-sulfo-alpha,alpha-trehalose | EC 2.3.1.da; dG'0 0.9 +/- 0.6 kcal/mol (eQuilibrator); MetaCyc RXN-17318; Rhea 44060, 44061, 44062, 44063
rxn46897 | unnamed reaction | Malonamoyl-CoA + ACP <=> CoA | EC 2.3.1.M29; MetaCyc RXN-17974; not balanced as written (MI:C:-14/H:-25/N:-3/O:-9/P:-1/R:-1/S:-1|CI:2)
rxn46966 | unnamed reaction | Mycolipenyl-CoA + CPD-18702 <=> CoA + CPD-18565 | EC 2.3.1.cy; MetaCyc RXN-17177
rxn48188 | unnamed reaction | NADPH + H+ + D-methylmalonyl-CoA + 16:1-delta9-CoA => NADP + 2 CoA + CO2 + 2-methyl-octadec-2,9-dienoate | EC 2.3.1.M8; MetaCyc RXN-17257
rxn48364 | unnamed reaction | Glycosyl-4,4'-diaponeurosporenoate + 12-methyltetradecanoyl-coA <=> CoA + Staphyloxanthin | EC 2.3.1.M49; dG'0 -1.3 +/- 0.6 kcal/mol (eQuilibrator); MetaCyc RXN-9309
rxn48429 | unnamed reaction | Acetyl-CoA + D-Galactosamine 1-phosphate <=> CoA + H+ + N-Acetyl-D-galactosamine 1-phosphate | EC 2.3.1.de; dG'0 -4.6 +/- 0.6 kcal/mol (eQuilibrator); MetaCyc RXN-19880; Rhea 17169, 17170, 17171, 17172
rxn00192 | acetyl-CoA:L-glutamate N-acetyltransferase | Acetyl-CoA + L-Glutamate <=> CoA + H+ + N-Acetyl-L-glutamate | EC 2.3.1.1; dG'0 -7.5 +/- 1.7 kcal/mol (dGPredictor); KEGG R00259; MetaCyc N-ACETYLTRANSFER-RXN; BiGG ACGS, ACGSm, ECM40_1; Rhea 24292, 24293, 24294, 24295; also called AGAS; Amino-acid N-acetyltransferase; Amino-acid acetyltransferase; N-acetyl-L-glutamate synthetase
rxn30107 | Amino-acid acetyltransferase | Acetyl-CoA + L-Glutamate <=> CoA + H+ + N-Acetyl-L-glutamate | EC 2.3.1.1; dG'0 -7.5 +/- 1.7 kcal/mol (dGPredictor); KEGG R00259; MetaCyc N-ACETYLTRANSFER-RXN; BiGG ACGS, ACGSm, ECM40_1; Rhea 24292, 24293, 24294, 24295; also called AGAS; Acetyl-CoA:L-glutamate N-acetyltransferase; Amino-acid N-acetyltransferase; N-acetyl-L-glutamate synthetase; obsolete duplicate of rxn00192, rxn33610
rxn33610 | Amino-acid N-acetyltransferase | Acetyl-CoA + L-Glutamate <=> CoA + H+ + N-Acetyl-L-glutamate | EC 2.3.1.1; dG'0 -7.5 +/- 1.7 kcal/mol (dGPredictor); KEGG R00259; MetaCyc N-ACETYLTRANSFER-RXN; BiGG ACGS, ACGSm, ECM40_1; Rhea 24292, 24293, 24294, 24295; also called AGAS; Acetyl-CoA:L-glutamate N-acetyltransferase; Amino-acid acetyltransferase; N-acetyl-L-glutamate synthetase; obsolete duplicate of rxn00192, rxn30107
rxn02585 | Acetyl-CoA:imidazole N-acetyltransferase | Acetyl-CoA + Imidazole <=> CoA + H+ + N-Acetylimidazole | EC 2.3.1.2; dG'0 4.7 +/- 0.4 kcal/mol (eQuilibrator); KEGG R03621; MetaCyc IMIDAZOLE-N-ACETYLTRANSFERASE-RXN; Rhea 15813, 15814, 15815, 15816; also called imidazole N-acetyltransferase; imidazole acetylase; imidazole acetyltransferase
rxn00895 | Acetyl-CoA:D-glucosamine N-acetyltransferase | Acetyl-CoA + GLUM <=> CoA + H+ + N-Acetyl-D-glucosamine | EC 2.3.1.3; dG'0 -4.4 +/- 0.7 kcal/mol (eQuilibrator); KEGG R01204; MetaCyc GLUCOSAMINE-N-ACETYLTRANSFERASE-RXN; Rhea 21332, 21333, 21334, 21335; also called glucosamine N-acetyltransferase; glucosamine acetylase; glucosamine acetyltransferase
rxn05459 | stearyl-ACP:[acyl-carrier-protein] transferase | CoA + H+ + Octodecanoyl-ACP <=> strcoa + ACP | EC 2.3.1.3; not balanced as written (CI:-1)
rxn15158 | Acetyl-CoA:D-glucosamine N-acetyltransferase | Acetyl-CoA + beta-D-Glucosamine <=> CoA + H+ + N-Acetyl-beta-D-glucosamine | EC 2.3.1.3; dG'0 -3.8 +/- 0.6 kcal/mol (eQuilibrator); KEGG R01204
rxn19801 | glucosamine acetyltransferase | Acetyl-CoA + GLUM <=> CoA + H+ + N-Acetyl-D-glucosamine | EC 2.3.1.3; dG'0 -4.4 +/- 0.7 kcal/mol (eQuilibrator); KEGG R01204; MetaCyc GLUCOSAMINE-N-ACETYLTRANSFERASE-RXN; Rhea 21332, 21333, 21334, 21335; also called Acetyl-CoA:D-glucosamine N-acetyltransferase; acetyl-CoA:D-glucosamine N-acetyltransferase; glucosamine N-acetyltransferase; glucosamine acetylase; obsolete duplicate of rxn00895
rxn01483 | acetyl-CoA:D-glucosamine-6-phosphate N-acetyltransferase | Acetyl-CoA + D-Glucosamine phosphate <=> CoA + H+ + N-Acetyl-D-glucosamine 6-phosphate | EC 2.3.1.4; KEGG R02058; MetaCyc GLUCOSAMINEPNACETYLTRANS-RXN; BiGG ACGAM6PS, GNA1; Rhea 10292, 10293, 10294, 10295; also called D-glucosamine-6-P N-acetyltransferase; Glucosamine 6-phosphate N-acetyltransferase; Glucosamine-phosphate N-acetyltransferase; N-acetylglucosamine-6-phosphate synthase
rxn19804 | glucosamine-phosphate N-acetyltransferase | Acetyl-CoA + D-Glucosamine phosphate <=> CoA + H+ + N-Acetyl-D-glucosamine 6-phosphate | EC 2.3.1.4; KEGG R02058; MetaCyc GLUCOSAMINEPNACETYLTRANS-RXN; BiGG ACGAM6PS, GNA1; Rhea 10292, 10293, 10294, 10295; also called Acetyl-CoA:D-glucosamine-6-phosphate N-acetyltransferase; D-glucosamine-6-P N-acetyltransferase; Glucosamine 6-phosphate N-acetyltransferase; N-acetylglucosamine-6-phosphate synthase; obsolete duplicate of rxn01483, rxn19806, rxn19808, rxn33165, rxn33205
rxn19806 | glucosamine-phosphate N-acetyltransferase | Acetyl-CoA + D-Glucosamine phosphate <=> CoA + H+ + N-Acetyl-D-glucosamine 6-phosphate | EC 2.3.1.4; KEGG R02058; MetaCyc GLUCOSAMINEPNACETYLTRANS-RXN; BiGG ACGAM6PS, GNA1; Rhea 10292, 10293, 10294, 10295; also called Acetyl-CoA:D-glucosamine-6-phosphate N-acetyltransferase; D-glucosamine-6-P N-acetyltransferase; Glucosamine 6-phosphate N-acetyltransferase; N-acetylglucosamine-6-phosphate synthase; obsolete duplicate of rxn01483, rxn19804, rxn19808, rxn33165, rxn33205
rxn19808 | glucosamine-phosphate N-acetyltransferase | Acetyl-CoA + D-Glucosamine phosphate <=> CoA + H+ + N-Acetyl-D-glucosamine 6-phosphate | EC 2.3.1.4; KEGG R02058; MetaCyc GLUCOSAMINEPNACETYLTRANS-RXN; BiGG ACGAM6PS, GNA1; Rhea 10292, 10293, 10294, 10295; also called Acetyl-CoA:D-glucosamine-6-phosphate N-acetyltransferase; D-glucosamine-6-P N-acetyltransferase; Glucosamine 6-phosphate N-acetyltransferase; N-acetylglucosamine-6-phosphate synthase; obsolete duplicate of rxn01483, rxn19804, rxn19806, rxn33165, rxn33205
rxn33165 | Glucosamine-phosphate N-acetyltransferase | Acetyl-CoA + D-Glucosamine phosphate <=> CoA + H+ + N-Acetyl-D-glucosamine 6-phosphate | EC 2.3.1.4; KEGG R02058; MetaCyc GLUCOSAMINEPNACETYLTRANS-RXN; BiGG ACGAM6PS, GNA1; Rhea 10292, 10293, 10294, 10295; also called Acetyl-CoA:D-glucosamine-6-phosphate N-acetyltransferase; D-glucosamine-6-P N-acetyltransferase; Glucosamine 6-phosphate N-acetyltransferase; N-acetylglucosamine-6-phosphate synthase; obsolete duplicate of rxn01483, rxn19804, rxn19806, rxn19808, rxn33205
rxn33205 | Glucosamine-phosphate N-acetyltransferase | Acetyl-CoA + D-Glucosamine phosphate <=> CoA + H+ + N-Acetyl-D-glucosamine 6-phosphate | EC 2.3.1.4; KEGG R02058; MetaCyc GLUCOSAMINEPNACETYLTRANS-RXN; BiGG ACGAM6PS, GNA1; Rhea 10292, 10293, 10294, 10295; also called Acetyl-CoA:D-glucosamine-6-phosphate N-acetyltransferase; D-glucosamine-6-P N-acetyltransferase; Glucosamine 6-phosphate N-acetyltransferase; N-acetylglucosamine-6-phosphate synthase; obsolete duplicate of rxn01483, rxn19804, rxn19806, rxn19808, rxn33165